Pathway: L-arginine biosynthesis
Organism: Danio rerio (Zebrafish) (Brachydanio rerio)

Class: Amino-acid biosynthesis

Sub-pathway: L-arginine from L-ornithine and carbamoyl phosphate
Step 2 of 3: Argininosuccinate synthase, gene ass1, UniProt Q66I24, EC 6.3.4.5
  L-citrulline + L-aspartate + ATP = 2-(N(omega)-L-arginino)succinate + AMP + diphosphate + H(+) [RHEA:10932]
  Location: Cytoplasm, cytosol
  Evidence for the pathway: by similarity
